MNXR100760: Ferredoxin NADPH linked hydrogenase

Reaction: 2 H2 (MNXM1108018) + Ferredoxin (oxidized form 4:2) (MNXM145541) + NADP(+) (MNXM5) = Ferredoxin (reduced form 4:2) (MNXM145542) + NADPH (MNXM738702)
Not balanced or not checked.

The same reaction in each source database:
- BiGG HYDFDN2r (Ferredoxin NADPH linked hydrogenase): 3 H+ + Nicotinamide adenine dinucleotide phosphate - reduced + Ferredoxin (reduced form 4:2) = 2 Hydrogen + Nicotinamide adenine dinucleotide phosphate + Ferredoxin (oxidized form 4:2)
